# sphingoid long-chain base transporter RSB1
KEGG ortholog K29018
Symbol: RSB1
